Pathway figure: Summary diagram of the proposed mechanisms underlying CA3 hypersensitivity, Alzheimer’s disease protein induction, neuronal death and behavioural deficits following cerebral ischaemia in rats with LTED
Paper: Hypersensitivity of the hippocampal CA3 region to stress-induced neurodegeneration and amyloidogenesis in a rat model of surgical menopause. Quan-guang Zhang, et al. Brain. 2013 May;136(5):1432-1445. PMC3634196, Figure 7
Text mining of the figure suggests these Homo sapiens genes: CA3, JUN, BACE1

Caption: Summary diagram of the proposed mechanisms underlying CA3 hypersensitivity, Alzheimer’s disease protein induction, neuronal death and behavioural deficits following cerebral ischaemia in rats with LTED. LTED plus stress (cerebral ischaemia) leads to hyperinduction of NOX2 NADPH oxidase activity and superoxide elevation, resulting in the activation of stress-responsive JNK/cJun signalling pathway in hippocampal CA3 neurons. JNK pathway activation induces the gene expression of BACE1 as well as amyloid precursor protein (Thr668) phosphorylation, which together promotes amyloid-β expression following ischaemic stress. JNK/cJun activation also initiates a positive-feedback regulation of NADPH oxidase and superoxide production by inducing NOX2 expression. Finally, Tau hyperphosphorylation resulting from JNK activation, together with amyloid-β generation and other possible factors induced by JNK/cJun signalling, leads to enhanced CA3 neuronal cell death and memory deterioration following cerebral ischaemia in rats with LTED. APP = amyloid precursor protein.
